Reactions recorded in ECMDB (Escherichia coli K-12 MG1655)

2,3-Diketo-L-gulonate + NADH + Hydrogen ion => 3-Dehydro-L-gulonate + NAD (PW_R002698)
L-Alanine + Adenosine triphosphate + UDP-N-Acetylmuraminate <=> ADP + Hydrogen ion + Phosphate + UDP-N-Acetylmuramoyl-L-alanine (R03193; PMID 21988831)
3-keto-L-gulonate 6-phosphate + Hydrogen ion + 3-Keto-L-gulonate 6-phosphate => Xylulose 5-phosphate + Carbon dioxide (PW_R002703)
2,3-Diketo-L-gulonate + Hydrogen ion => Carbon dioxide + Xylulose 5-phosphate (PW_R002704)
3-keto-L-gulonate 6-phosphate + Hydrogen ion + 3-Keto-L-gulonate 6-phosphate => L-xylulose -5-phosphate + Carbon dioxide + L-Xylulose 5-phosphate (PW_R002712)
3-keto-L-gulonate 6-phosphate + 3-Keto-L-gulonate 6-phosphate => L-xylulose -5-phosphate + L-Xylulose 5-phosphate (PW_R002711)
Xylulose 5-phosphate => L-ribulose 5-phosphate (PW_R002706)
L-xylulose -5-phosphate + L-Xylulose 5-phosphate => L-ribulose 5-phosphate (PW_R002710)
L-ribulose 5-phosphate => Xylulose 5-phosphate (PW_R002707)
Water + UDP-3-O-(3-Hydroxymyristoyl)-N-acetylglucosamine <=> Acetic acid + UDP-3-O-(3-Hydroxytetradecanoyl)-D-glucosamine (R04587; PMID 21988831)
L-Glutamic acid + Adenosine triphosphate + L-Glutamate => Adenosine diphosphate + γ-L-glutamyl 5-phosphate + ADP (PW_R002715)
L-Glutamic acid 5-phosphate + Hydrogen ion + NADPH => L-Glutamic-gamma-semialdehyde + NADP + Phosphate (PW_R002716)
1-Pyrroline-5-carboxylic acid + Hydrogen ion + NADPH + L-D-1-Pyrroline-5-carboxylic acid => NADP + L-Proline (PW_R002719)
L-Proline + Ubiquinone-1 => Hydrogen ion + Ubiquinol-1 + 1-Pyrroline-5-carboxylic acid + L-D-1-Pyrroline-5-carboxylic acid (PW_R002720)
L-Glutamic-gamma-semialdehyde + NAD + Water => 2 Hydrogen ion + NADH + L-Glutamic acid + L-Glutamate (PW_R002722)
Galactaric acid => Water + 5-dehydro-4-deoxy-D-glucarate(2−) (PW_R002723)
D-Glucaric acid + Glucaric acid => Water + 5-dehydro-4-deoxy-D-glucarate(2−) (PW_R002724)
D-glucarate => 5-dehydro-4-deoxy-D-glucarate(2−) + Water (PW_R003847)
Adenosine triphosphate + Dephospho-CoA <=> ADP + Coenzyme A + Hydrogen ion (R00130; PMID 21988831)
5-dehydro-4-deoxy-D-glucarate(2−) => Pyruvic acid + Tartronate semialdehyde (PW_R002725)
Tartronate semialdehyde + Hydrogen ion + NADPH => NADP + Glyceric acid (PW_R002727)
Glyceric acid + Adenosine triphosphate => Hydrogen ion + Adenosine diphosphate + 2-Phosphoglyceric acid + ADP (PW_R002728)
Glyceric acid + Adenosine triphosphate => Adenosine diphosphate + Hydrogen ion + 3-Phosphoglyceric acid + ADP + 3-Phosphoglycerate (PW_R002984)
Tetradecanoyl-CoA + Acetyl-CoA <=> 3-Oxohexadecanoyl-CoA + Coenzyme A (PW_R002732)
Lauroyl-CoA + Acetyl-CoA => 3-Oxotetradecanoyl-CoA + Coenzyme A (PW_R002736)
Decanoyl-CoA (n-C10:0CoA) + Acetyl-CoA + Decanoyl-CoA (N-C10:0CoA) => 3-Oxododecanoyl-CoA + Coenzyme A (PW_R002738)
Octanoyl-CoA + Acetyl-CoA <=> 3-Oxodecanoyl-CoA + Coenzyme A (PW_R002741)
Acetyl-CoA + Hexanyl-CoA <=> 3-Oxooctanoyl-CoA + Coenzyme A (PW_R002744)
Guanosine monophosphate + 2 Hydrogen ion + NADPH => Inosinic acid + NADP + Ammonium (PMID 21988831)
Acetyl-CoA + Butyryl-CoA => 3-Oxohexanoyl-CoA + Coenzyme A (PW_R002748)
(R)-3-hydroxyoctanoyl-[acp] => Water + trans oct-2-enoyl-[acp] (PW_R002802)
(3R)-3-hydroxymyristoyl-[acp] => Water + trans tetradec-2-enoyl-[acp] (PW_R002815)
a (3R)-hydroxy cis Δ5-dodecenoyl-[acp] => Water + trans-Δ3-cis-Δ5-dodecenoyl-[acp] (PW_R003395)
cis-Δ3-decenoyl-ACP + Hydrogen ion + a malonyl-[acp] => Carbon dioxide + a holo-[acyl-carrier protein] + 3-oxo-cis-Δ5-dodecenoyl-[acp] (PW_R002762)
cis-Δ5-dodecenoyl-[acp]  + Hydrogen ion + a malonyl-[acp] => a 3-oxo-cis-Δ7-tetradecenoyl-[acp]  + a holo-[acyl-carrier protein] + Carbon dioxide (PW_R002766)
trans-Δ3-cis-Δ7-tetradecenoyl-[acp] + Hydrogen ion + NADH => NAD + cis-Δ7-tetradecenoyl-[acp] (PW_R002769)
cis-Δ7-tetradecenoyl-[acp]  + Hydrogen ion + a malonyl-[acp] => Carbon dioxide + a holo-[acyl-carrier protein] + 3-oxo-cis-Δ9-hexadecenoyl-[acp] (PW_R002771)
2 Hydrogen ion + Phosphoribosyl pyrophosphate + Quinolinic acid <=> Carbon dioxide + Nicotinamide ribotide + Pyrophosphate (R03348; PMID 22102590, 21988831)
2,3,4-saturated fatty acyl-[acp] + a malonyl-[acp] + Hydrogen ion => Carbon dioxide + a holo-[acyl-carrier protein] + 3-oxoacyl-[acp] (PW_R002792)
butyryl-[acp] + Hydrogen ion + a malonyl-[acp] => a holo-[acyl-carrier protein] + Carbon dioxide + 3-oxo-hexanoyl-[acp] (PW_R002796)
hexanoyl-[acyl-carrier-protein] + Hydrogen ion + a malonyl-[acp] => a holo-[acyl-carrier protein] + Carbon dioxide + 3-oxo-octanoyl-[acp] (PW_R002800)
Octanoyl-[acyl-carrier protein] + Hydrogen ion + a malonyl-[acp] => a holo-[acyl-carrier protein] + 3-oxo-decanoyl-[acp]  + Carbon dioxide (PW_R002804)
decanoyl-[acp] + a malonyl-[acp] => a holo-[acyl-carrier protein] + Carbon dioxide + 3-oxo-dodecanoyl-[acp] (PW_R002808)
dodecanoyl-[acp]  + Hydrogen ion + a malonyl-[acp] => a holo-[acyl-carrier protein] + Carbon dioxide + 3-oxo-myristoyl-[acp] (PW_R002813)
trans tetradec-2-enoyl-[acp] + Hydrogen ion + NADH => NAD + myristoyl-[acp] (PW_R002816)
myristoyl-[acp] + Hydrogen ion + a malonyl-[acp] => a holo-[acyl-carrier protein] + Carbon dioxide + 3-oxo-palmitoyl-[acp] (PW_R002818)
a malonyl-[acp] + Hydrogen ion => Carbon dioxide + an acetyl-[acp] (PW_R003387)
a malonyl-[acp] + Hydrogen ion + an acetyl-[acp] => Carbon dioxide + a holo-[acyl-carrier protein] + acetoacetyl-[acp] (PW_R003392)
1,6-Anhydrous-N-Acetylmuramyl-tetrapeptide + Water => L-Alanine-D-glutamate-meso-2,6-diaminoheptanedioate-D-alanine + 1,6-Anhydro-N-acetylmuramate (PMID 21988831)
trans-Δ3-cis-Δ5-dodecenoyl-[acp] + Hydrogen ion + NADH => cis-Δ5-dodecenoyl-[acp]  + NAD (PW_R002765)
trans-Δ3-cis-Δ9-hexadecenoyl-[acp] + Hydrogen ion + NADH => NAD + a palmitoleoyl-[acp] (PW_R002775)
cis-vaccen-2-enoyl-[acp] + Hydrogen ion + NADH => NAD + a cis-vaccenoyl-[acp] (PW_R002780)
trans-2-enoyl-[acyl-carrier protein] + Hydrogen ion + NADH => NAD + 2,3,4-saturated fatty acyl-[acp] (PW_R002789)
crotonyl-[acp] + Hydrogen ion + NADH => NAD + butyryl-[acp] (PW_R002795)
trans hex-2-enoyl-[acp] + Hydrogen ion + NADH => NAD + hexanoyl-[acyl-carrier-protein] (PW_R002799)
trans oct-2-enoyl-[acp] + Hydrogen ion + NADH => NAD + Octanoyl-[acyl-carrier protein] (PW_R002803)
a trans-Δ2-decenoyl-[acp]  + Hydrogen ion + NADH => NAD + decanoyl-[acp] (PW_R002807)
trans dodec-2-enoyl-[acp] + Hydrogen ion + NADH => NAD + dodecanoyl-[acp] (PW_R002811)
1,6-Anhydrous-N-Acetylmuramyl-tripeptide + Water => L-alanine-D-glutamate-meso-2,6-diaminoheptanedioate + 1,6-Anhydro-N-acetylmuramate (PMID 21988831)
Hydrogen ion + NADH + trans hexadecenoyl-[acp] => NAD + palmitoyl-[acp] (PW_R002821)